The central carbon metabolism of E
Regulatory on/off minimization of metabolic flux changes after genetic perturbations. Tomer Shlomi, et al. Proc Natl Acad Sci U S A. 2005 May 24;102(21):7695-7700. PMC1140402, F2

A schematic representation of the central carbon metabolism of E. coli (adapted from ref. ). Experimental fluxes are labeled v1–v24 and are measured in the direction of the arrows. Note that in some cases, flux flows in the opposite direction and is measured by a negative value. The thick arrows highlight the short alternative pathway (v19–v18–v21) predicted by ROOM in response to the knockout of pyk (marked with an X) under medium-glucose growth conditions. Major changes in flux along this pathway were experimentally determined (). See the supporting information for the mapping between the experimental fluxes and model reactions. (Note that unlabeled reactions such as 6PG to KDPG were not experimentally measured.)

Possible Homo sapiens genes, matched automatically to the figure's text: ACE, MAL, CIT, OGA
